MNXR163936: reaction in the MetaNetX namespace

Reaction: a 71,71-dihydroxybacteriochlorophyllide d (MNXM1096735) = a bacteriochlorophyllide f (MNXM1096770) + H2O (WATER)
Mass and charge balanced.
Compounds:
- a 71,71-dihydroxybacteriochlorophyllide d (MNXM1096735; metacycM:7-dihydroxy-bacteriochlorophyllide-d), C33H29MgN4O6*3, charge -2, SMILES [*]CC1=C2C(=O)[CH-]C3=C2N2C1=CC1=N4C(=CC5=C(C(C)O)C(C)=C6C=C7[C@@H](C)[C@H](CCC(=O)[O-])C3=N7~[Mg]2~4N65)C(C(O)O)=C1CC([*])[*]
- a bacteriochlorophyllide f (MNXM1096770; metacycM:Bacteriochlorophyllide-f), C33H27MgN4O5*3, charge -2, SMILES [*]CC1=C2C(=O)[CH-]C3=C2N2C1=CC1=N4C(=CC5=C(C(C)O)C(C)=C6C=C7[C@@H](C)[C@H](CCC(=O)[O-])C3=N7~[Mg]2~4N65)C(C=O)=C1CC([*])[*]
- H2O (WATER; mnx:WATER), H2O, charge 0, SMILES [H]O[H]

The same reaction in each source database:
- MetaCyc RXN-18425: a 71,71-dihydroxybacteriochlorophyllide d => a bacteriochlorophyllide f + H2O
